putrescine degradation III (MetaCyc pathway)

4 reactions in ModelSEED biochemistry, ordered through shared intermediates.

1. Acetyl-CoA + Putrescine <=> CoA + H+ + N-Acetylputrescine
  acetyl-CoA:putrescine N-acetyltransferase, rxn00855; EC 2.3.1.57; dG'0 -4.9 +/- 0.5 kcal/mol (eQuilibrator)
2. H2O + O2 + N-Acetylputrescine => NH3 + H2O2 + N4-Acetylaminobutanal
  N-Acetylputrescine:oxygen oxidoreductase(deaminating)(flavin-containing), rxn02826; EC 1.4.3.4
3. H2O + NAD + N4-Acetylaminobutanal => NADH + 2 H+ + 4-Acetamidobutanoate
  N4-Acetylaminobutanal:NAD+ oxidoreductase, rxn03423; EC 1.2.1.3; dG'0 -8.6 +/- 0.4 kcal/mol (eQuilibrator)
4. H2O + 4-Acetamidobutanoate => Acetate + GABA
  4-acetamidobutanoate amidohydrolase, rxn01460; EC 3.5.1.63; dG'0 -4.5 +/- 0.6 kcal/mol (eQuilibrator)

Classes: Putrescine Degradation; Amine and Polyamine Degradation; Degradation/Utilization/Assimilation